Reaction: CO2 + hydroquinone + NADP(+) + H2O = 4-hydroxybenzoate + 2 H(+) + O2 + NADPH
Mass and charge balanced.

The same reaction in each source database:
- KEGG: 4-Hydroxybenzoate + Oxygen + NADPH + H+ <=> Hydroquinone + CO2 + NADP+ + H2O
- Rhea: 4-hydroxybenzoate + NADPH + O2 + 2 H(+) = hydroquinone + CO2 + NADP(+) + H2O
- ModelSEED: NADPH + O2 + 2 H+ + 4-Hydroxybenzoate = H2O + NADP + CO2 + Quinol

Names: 4-hydroxybenzoate,NADPH:oxygen oxidoreductase (1-hydroxylating, decarboxylating); 4-hydroxybenzoate 1-hydroxylase; 4-hydroxybenzoate 1-monooxygenase; 4-hydroxybenzoate,NAD(P)H:oxygen oxidoreductase (1-hydroxylating, decarboxylating); 4-hydroxybenzoate,NADPH:oxygen oxidoreductase (1-hydroxylating,; R01299
EC numbers: 1.14.13.64 (4-hydroxybenzoate 1-hydroxylase)
Source identifiers: KEGG R01299, Rhea 16385, ModelSEED rxn00963
MetaNetX MNXR106908
